Folate-alcohol and cancer pathway
Bos taurus pathway, WikiPathways WP3120
This pathway was inferred from Homo sapiens pathway WP1589 with a 90.0% conversion rate.
Classified as: disease pathway; cancer pathway

Role of the folate and alcohol pathways in cancer.

How the pathway is wired:
- Folate -> 5-Methyl THF
- Folate -> CREB1 [nucleus] (dashed line)
- 5-Methyl THF -> THF
- THF <-> 5,10-Methylene-THF
- THF is linked to 5-Methyl THF (with Methionine synthase Methionine synthase reductase)
- 5,10-Methylene-THF -> [Nucleotide Synthesis] (catalysed by ALDH1L1)
- 5,10-Methylene-THF -> 5-Methyl THF (catalysed by MTHFR)
- CREB1 [nucleus] -> C/EBPB [nucleus]
- C/EBPB [nucleus] -> ALDH1L1 [nucleus]
- C/EBPB [nucleus] -> ALDH1A1 [nucleus]
- Methylated DNA is linked to DNA (promoted by Methyltransferases)
- Ethanol -> CYP2E1 [nucleus] (dashed line)
- Ethanol -> Acetaldehyde (catalysed by ADH5, CYP2E1)
- Acetaldehyde -> Acetate (catalysed by ALDH1A1)
- Cystathionine -> Cysteine
- Homocysteine -> Cystathionine (catalysed by CBS)
- Homocysteine -> SAM
- SAM -> SAH
- SAM -| CYP2E1
- SAH -> Homocysteine

Also drawn, without a connecting line: Methionine

Members (7): ALDH1A1, CYP2E1, ADH5, CREB1, ALDH1L1, MTHFR, CBS

Compounds: THF, Cystathionine, Methionine, SAM, Acetaldehyde, Acetate, SAH, Homocysteine, Folate, 5,10-Methylene-THF, Ethanol, 5-Methyl THF, Cysteine

Linked pathways: Nucleotide Synthesis
Diagram labels: Folate receptors; NUCLEUS; NON-COMPETITIVE INHIBITION